# SPHK1 (Sphingosine kinase 1, Q9NYA1), Homo sapiens

Lipid metabolism enzyme curated in SwissLipids (SLP:000000111). Curated reactions: 4.

1. sphinganine + ATP => ADP + sphinganine 1-phosphate + H+ (RHEA:15466)
2. ATP + sphing-4-enine => ADP + H+ + sphing-4-enine 1-phosphate (RHEA:35848)
3. 1-O-hexadecyl-2-amino-sn-glycerol + ATP => H+ + 1-O-hexadecyl-2-desoxy-2-amino-sn-glycero-3-phosphate + ADP (RHEA:41164)
4. ATP + sphinga-4E,14Z-dienine => ADP + H+ + sphinga-4E,14Z-dienine-1-phosphate (RHEA:63957)